POLR2A (polymerase (RNA) II (DNA directed) polypeptide A, 220kDa)
Signalling relations curated in SPIKE. Organism: Homo sapiens.

Member of: RNAPIIo (complex); RNA Polymerase II holoenzyme complex (unphosphoryl (complex); RNA Polymerase II holoenzyme complex (hypophosphor (complex); RNA polymerase II (complex)
Upstream: ATR regulates (effect not stated) POLR2A by phosphorylation. QIN [Mu 2007, PMID 17478428]
Upstream: CAK activates (+) POLR2A by phosphorylation [Nouspikel 2011, PMID 21466822]
Upstream: ABL1 regulates (effect not stated) POLR2A by phosphorylation [Colicelli 2010, PMID 20841568] [Baskaran 1993, PMID 7504297]
Interacts with: ERCC6 (Y2H) [PMID 17145710]; WWOX [PMID 16055720]; BRCA1 (IP) [PMID 16713569]; MED10 (Y2H) [PMID 17145710]; MAGI2 (Y2H) [PMID 17145710]; PIN1 (IP) [PMID 16713569]; XAB2 (Y2H) [PMID 10944529, 16916636]; SUPT5H [PMID 10075709]; CTDP1 [PMID 14576432]; SMARCC2 (IP) [PMID 16713569]; CDC73 (IP) [PMID 15632063]; HNRNPF (IP) [PMID 16713569]; ACTRT1 (IP) [PMID 17353931]; SETD2 (IP) [PMID 12381723]; SNF8 (IP) [PMID 19819239]; MED19 (Y2H) [PMID 17145710]; MED29 (Y2H) [PMID 17145710]; MED9 (Y2H) [PMID 17145710]; MED26 (Y2H) [PMID 17145710]; PAF (Y2H) [PMID 15632063]; GRB2 (Y2H) [PMID 18624398]